Dysregulation of Survivin-Targeting microRNAs in Autoimmune Diseases: New Perspectives for Novel Therapies
Dysregulation of Survivin-Targeting microRNAs in Autoimmune Diseases: New Perspectives for Novel Therapies. Navid Shomali, et al. Front Immunol. 2022;13:839945. PMC8927965, F2

The survivin-miRNA axis is depicted schematically. Several survivin-targeting miRNAs regulate survivin expression either directly by binding to the 3′-UTR of survivin mRNA or indirectly by influencing the pathways that alter survivin expression as a downstream target. For example, miR-16 inhibits the p53/survivin signaling pathway, resulting in survivin downregulation, while miR-21 and miR-150 downregulate PTEN. PTEN inhibits Akt via the PI3k axis, NF-κB-dependent survivin upregulation occurs. Similarly, miR-203 and miR-16 regulate survivin expression by interacting with NF-κB. MiR-20 is another well-established survivin-targeting miRNA that inhibits SFMBT1 and regulates the TGF-β1/Survivin pathway. Moreover, miR-125 and miR-34a indirectly regulate survivin expression through interaction with STAT3 and E2F3, respectively. Conversely, miR-34a, miR-203, miR-16, miR-708, miR-485, and miR-335 specifically target the 3’ UTR of survivin mRNA and hence downregulate survivin expression. PTEN, Phosphatase and tensin homolog; Akt, Protein kinase B; NF-κB, Nuclear factor-kappa B; TGF-β, Transforming growth factor-beta; E2F3, Transcription Factor 3; STAT3, signal transducer and activator of transcription 3; 3′-UTRs, 3′-untranslated regions.

Text mining of the figure suggests these Homo sapiens genes: PTEN, PI3, E2F3, STAT3, SMAD2, SMAD3, TGFB1, SFMBT1
